MNXR206828: reaction in the MetaNetX namespace

Reaction: adenosine 3',5'-bisphosphate + keratan sulfate II biosynthesis, precursor 6 + H(+) = 3'-phosphoadenylyl sulfate + keratan sulfate II biosynthesis, precursor 5
Mass and charge balanced.
Compounds:
- adenosine 3',5'-bisphosphate (MNXM1103458; chebi:58343), C10H11N5O10P2, charge -4, SMILES NC1=NC=NC2=C1N=CN2[C@@H]1O[C@H](COP(=O)([O-])[O-])[C@@H](OP(=O)([O-])[O-])[C@H]1O
- keratan sulfate II biosynthesis, precursor 6 (MNXM1560643; vmhM:ksii_core2_pre6), C64H100N6O49S, charge -6, SMILES CC([O-])=N[C@@H]1[C@H](OC2[C@@H](CO)O[C@H](OC3[C@@H](CO)OC(OC[C@H](N)C(=O)[O-])[C@H](N=C(C)[O-])[C@H]3O)[C@H](O)[C@H]2O)O[C@@H](CO)[C@H](O[C@]2(C(=O)O)C[C@H](O)[C@@H](N=C(C)[O-])[C@H]([C@H](OC3O[C@H](CO)[C@H](OC4O[C@@H](CO)[C@H](OC5O[C@H](CO)[C@H](O[C@@H]6O[C@@H](CO)[C@H](OS(=O)(=O)O)[C@@H](O)[C@@H]6N=C(C)[O-])[C@H](O)[C@H]5O)[C@@H](O)[C@@H]4N=C(C)[O-])[C@H](O)[C@H]3O)[C@H](O)CO)O2)[C@H]1O
- H(+) (MNXM1; mnx:PROTON), H, charge 1, SMILES [H+]
- 3'-phosphoadenylyl sulfate (MNXM1104555; chebi:58339), C10H11N5O13P2S, charge -4, SMILES NC1=NC=NC2=C1N=CN2[C@@H]1O[C@H](COP(=O)([O-])OS(=O)(=O)[O-])[C@@H](OP(=O)([O-])[O-])[C@H]1O
- keratan sulfate II biosynthesis, precursor 5 (MNXM1560642; vmhM:ksii_core2_pre5), C64H101N6O46, charge -5, SMILES CC([O-])=N[C@@H]1[C@H](O[C@@H]2[C@H](O)[C@@H](O)C(O[C@@H]3[C@@H](O)[C@H](N=C(C)[O-])C(O[C@@H]4[C@H](O)[C@@H](O)C(O[C@@H]([C@@H]5O[C@@](O[C@@H]6[C@@H](O)[C@H](N=C(C)[O-])[C@H](OC7[C@@H](CO)O[C@H](OC8[C@@H](CO)OC(OC[C@H](N)C(=O)O)[C@H](N=C(C)[O-])[C@H]8O)[C@H](O)[C@H]7O)O[C@H]6CO)(C(=O)O)C[C@H](O)[C@H]5N=C(C)[O-])[C@H](O)CO)O[C@@H]4CO)O[C@H]3CO)O[C@@H]2CO)O[C@@H](CO)[C@H](O)[C@H]1O

The same reaction in each source database:
- VMH S6T1g: keratan sulfate II biosynthesis, precursor 5 + Phosphoadenosine phosphosulfate => h + keratan sulfate II biosynthesis, precursor 6 + adenosine 3,5-bismonophosphate(4-)
